NrdR regulon
Edwardsiella tarda EIB202, RegPrecise 3

Biological process: Ribonucleotide reductases
Effector: Deoxyribonucleotides
Regulator family: NrdR
Regulator locus tag: ETAE_0973
Regulog: NrdR - Enterobacteriales
Regulator type: Transcription factor
Regulation mode: repressor
Size: 5 genes in 2 operons
Method: comparative genomics reconstruction; positions are relative to the first gene's start codon

Regulated operons:
- nrdA-nrdB-yfaE. Sites: CAACACTATCTTGTTG at -126 (score 3.3); CCCCTATATATTGTGT at -94 (score 5.6). Genes: nrdA (ETAE_2338): Ribonucleotide reductase of class Ia (aerobic), alpha subunit (EC 1.17.4.1); nrdB (ETAE_2339): Ribonucleotide reductase of class Ia (aerobic), beta subunit (EC 1.17.4.1); yfaE (ETAE_2340): ferredoxin.
- nrdD-nrdG. Sites: TTCCCATATATAGTGT at -156 (score 4.8); CACCTATATATAGTAG at -124 (score 5.1). Genes: nrdD (ETAE_0423): Ribonucleotide reductase of class III (anaerobic), large subunit (EC 1.17.4.2); nrdG (ETAE_0422): Ribonucleotide reductase of class III (anaerobic), activating protein (EC 1.97.1.4).
